SynGO synapse annotation of Scamp5
Organism: Rattus norvegicus
Type: Gene Ontology causal activity model
Rationale: In this study, Zhao et al knocked down (KD) SCAMP5 in primary cultured neurons using shRNA. SypHy, a fusion protein of synaptophysin with pHluorin was used to measure the kinetics of exo- and endocytosis. Synaptic vesicle (SV) endocytosis during stimulation was severely defective in the SCAMP5 KD neurons and was fully rescued by the expression of HA-SCAMP5 resistant to shRNA (Fig. 6A-D).. Experimental description: Hippocampal neurons derived from embryonic day 18 Sprague Dawley fetal rats of either sex were prepared as described previously (Chang and De Camilli, 2001).

Annotated activities:
1. activity of Scamp5 [RNAi, cell-based assay, microscopy, over expression analysis, wide-field fluorescence microscopy: PMID 25057210]
   part of: regulation of synaptic vesicle endocytosis [PMID 25057210]

Gene products: Scamp5